CTR9 (Homo sapiens): relations recorded in PhosphoSitePlus

CTR9 has its phosphorylation controlled by CHEK1 [PMID 19651622, 20068231, 21851590, 24719451, 25850435, 25884760 and 1 more].